Oliveira2022 - GSM Model of the Xylella fastidiosa’s_iMS508 (BioModels MODEL2205020002): beta-Alanine metabolism
Organism: Xylella fastidiosa
4 reactions and 3 genes.

- 3-Hydroxypropionyl-CoA <=> Propenoyl-CoA + H2O in the cytoplasmic. 3-Hydroxypropionyl-CoA<=>Propenoyl-CoA+H2O (EC 4.2.1.116, 4.2.1.17), encoded by B9J09_RS09120.
- L-Aspartate => beta-Alanine + CO2 in the cytoplasmic. L-Aspartate=>beta-Alanine+CO2 (EC 4.1.1.15, 4.1.1.11), encoded by panD [B9J09_RS01020].
- beta-Alanine + (R)-Pantoate + ATP => Diphosphate + Pantothenate + AMP in the cytoplasmic. ATP+(R)-Pantoate+beta-Alanine=>AMP+Diphosphate+Pantothenate (EC 6.3.2.1), encoded by B9J09_RS01015.
- Spermidine + S-Adenosylmethioninamine => Spermine + 5\'-Methylthioadenosine + H+ in the cytoplasmic. S-Adenosylmethioninamine+Spermidine=>5'-Methylthioadenosine+Spermine+H+ (EC 2.5.1.22), no gene assigned.

Genes: B9J09_RS01015, B9J09_RS09120, panD